Branched Chain Amino Acid Synthesis in Methanococcus maripaludis
Subsystem of Richards2016 - Genome-scale metabolic reconstruction of Methanococcus maripaludis (iMR539) (BioModels BIOMD0000001099), a genome-scale metabolic model of Methanococcus maripaludis. It holds 1 reaction and 2 genes.

1. 2-Acetolactate pyruvate-lyase (carboxylating) (rxn02185[c0]), EC 2.2.1.6
   ALCTT + TPP <-> Pyruvate + 2-Hydroxyethyl-ThPP  (cytosol)
   Genes: MMP0651 and MMP0650

Genes: MMP0651, MMP0650